Signaling in T‐cell activation and PD‐1–mediated suppression
T‐cell exhaustion in HIV infection. Craig Fenwick, et al. Immunol Rev. 2019 Nov;292(1):149-163. PMC7003858, F4

Signaling in T‐cell activation and PD‐1–mediated suppression. T‐cell activation through the TCR/CD3 complex leads to the phosphorylation of proximal signaling molecules that trigger downstream activation of NFAT, CREB, and p38 pathways. In the absence of a costimulatory signaling through CD28, TCR activation of T cells leads to a hyporesponsive, anergic state. Signaling through the CD28 costimulatory receptor enhances activation of the PI3K/AKT/NFκB pathways that support T‐cell proliferation and reduce apoptosis. Interaction of PD‐1 with PDL‐1 during T‐cell activation recruits the PD‐1/SHP2 tyrosine phosphatase complex into the vicinity of TCR/CD3 and the CD28 co‐receptor. This recruitment results in the dephosphorylation of membrane proximal PI3K, ZAP‐70 and the intracellular domains of CD28 and the CD3ζ chain, which suppresses T‐cell activation. In PD‐1 high exhausted T cells from chronically infected HIV donors, the ligation of PD‐1 with PDL‐1 results in reduced phosphorylation of TCR proximal Lck and Zap‐70 and downstream Erk1/2 in the Ras‐MEK1/2‐Erk1/2 pathway. PD‐1 suppression of T‐cell activation also results in reduced calcium mobilization that is upstream of CREB and NFAT transcription factors. In the CD28 costimulatory receptor pathway, ligation of PD‐1 with PDL‐1 significantly inhibits the PI3K/AKT/NFκB pathway with reduced phosphorylation of PDK1 and AKT

Automatic matches of the figure's words to Homo sapiens gene names (unchecked): APC, CD28, LCK, ZAP70, PDK1, ITK
